Regulated entity: HAT1
Type: protein
Organism: Homo sapiens
Identifier: O14929
Protein name: Histone acetyltransferase type B catalytic subunit

Curated causal relations that act on it:
1. RBBP7 (Histone-binding protein RBBP7) up-regulates the activity of HAT1 by binding.
  Evidence (PMID 28143904; in vitro): AMPK increased HAT1 activity through phosphorylation of HAT1-Ser190 and RBBP7-Ser314  interaction between RBBP7 and HAT1 is required for acetyltransferase activity
2. AMPK (complex: PRKAB2, PRKAG1, PRKAA2, PRKAA1, PRKAG3, PRKAG2, PRKAB1) up-regulates the activity of HAT1 by phosphorylation at Ser190 (MWFIETAsFIDVDDE).
  Evidence (PMID 28143904; in vitro): Together, these results indicate that AMPK phosphorylated DNMT1-Ser730, RBBP7-Ser314, and HAT1-Ser190 AMPK increased HAT1 activity through phosphorylation of HAT1-Ser190 and RBBP7-Ser314
3. PRKAA1 (5'-AMP-activated protein kinase catalytic subunit alpha-1) up-regulates the activity of HAT1 by phosphorylation at Ser190 (MWFIETAsFIDVDDE).
  Evidence (PMID 28143904; in vitro): Together, these results indicate that AMPK phosphorylated DNMT1-Ser730, RBBP7-Ser314, and HAT1-Ser190 AMPK increased HAT1 activity through phosphorylation of HAT1-Ser190 and RBBP7-Ser314